Ortholog: DNA mismatch repair protein MSH4
KEGG ortholog K08740
Symbol: MSH4

Diseases:
  Premature ovarian failure (H00627)
  Spermatogenic failure (H01282)

Functional classification:
  KEGG Orthology (KO) > Brite Hierarchies > Protein families: genetic information processing > Chromosome and associated proteins
  Chromosome and associated proteins > Eukaryotic type > Meiosis-specific proteins > Others

Genes in model organisms:
  Homo sapiens (human): MSH4
  Mus musculus (house mouse): Msh4
  Caenorhabditis elegans (nematode): him-14
  Saccharomyces cerevisiae (budding yeast): MSH4
  Arabidopsis thaliana (thale cress): MSH4
  Rattus norvegicus (rat): Msh4
  Danio rerio (zebrafish): msh4
  Oryza sativa japonica (Japanese rice): 9266513

References:
  Carlton PM et al. A link between meiotic prophase progression and crossover control. PLoS Genet 2:e12 (2006) doi:10.1371/journal.pgen.0020012
  Paquis-Flucklinger V et al. Cloning and expression analysis of a meiosis-specific MutS homolog: the human MSH4 gene. Genomics 44:188-94 (1997) PMID:9299235
